Pathway figure: BRAF vs RAS oncogenes: are mutations of the same pathway equal? differential signalling and therapeutic implications
Paper: BRAF vs RAS oncogenes: are mutations of the same pathway equal? differential signalling and therapeutic implications. Eftychia Oikonomou, et al. Oncotarget. 2014 Dec;5(23):11752-11777. PMC4322985, F6

Caption: [, , ]. (A) Inhibitors of the key downstream effectors of RAS. All downstream RAS effectors are cytosolic protein kinases that form a tiered protein kinase cascade downstream of RAS. (B) The resistance mechanism against BRAF inhibitor vemurafenib (PLX4032).
